Causal activity model. Organism: Homo sapiens.

1. deubiquitinase activity, enabled by ZRANB1 [PMID 33637724]
   input: PIK3C3 [PMID 33637724]
   part of: protein deubiquitination [PMID 33637724]
   directly positively regulates (+) step 3 (PIK3C3 1-phosphatidylinositol-3-kinase activity) [PMID 33637724]

2. ubiquitin protein ligase activity, enabled by UBE3C [PMID 33637724]
   input: PIK3C3 [PMID 33637724]
   part of: protein K48-linked ubiquitination (part of protein K29-linked ubiquitination (part of ubiquitin-dependent protein catabolic process)) [PMID 33637724]
   directly negatively regulates (-) step 3 (PIK3C3 1-phosphatidylinositol-3-kinase activity) [PMID 33637724]

3. 1-phosphatidylinositol-3-kinase activity, enabled by PIK3C3 [PMID 7628435]
   part of: phosphatidylinositol phosphate biosynthetic process (part of autophagosome assembly) [PMID 7628435]

Gene products: PIK3C3, UBE3C, ZRANB1

Model: Regulation of autophagosome assembly by ubiquitination of PIK3C3/VPS34 (Human)